A human disease entry

Genes:
  FH (fumarate hydratase)

Pathways:
  Citrate cycle (TCA cycle) (hsa00020)

Name of this disease: Multiple cutaneous and uterine leiomyomata
KEGG disease H00804
Category: Neoplasm

Multiple cutaneous and uterine leiomyomatosis (MCUL) is a rare autosomal dominant disorder that affects both sexes. It is characterized by benign skin tumors arising from the arrector pili muscle, and from uterine fibroids in female patients. Some patients with MCUL develop renal cancer and this condition is called hereditary leiomyomatosis and renal cell cancer.

Classification:
  Human diseases in ICD-11 classification > 02 Neoplasms > Benign neoplasms, except of lymphoid, haematopoietic, central nervous system or related tissues > Benign mesenchymal neoplasms > 2E8Z  Benign mesenchymal neoplasms, unspecified

Cross-references:
  ICD-11: 2E8Z
  MeSH: C535516
  OMIM: 150800

References:
  Alam NA et al. Genetic and functional analyses of FH mutations in multiple cutaneous and uterine leiomyomatosis, hereditary leiomyomatosis and renal cancer, and fumarate hydratase deficiency. Hum Mol Genet 12:1241-52 (2003) doi:10.1093/hmg/ddg148
  Makino T et al. Novel mutation in a fumalate hydratase gene of a Japanese patient with multiple cutaneous and uterine leiomyomatosis. J Dermatol Sci 48:151-3 (2007) doi:10.1016/j.jdermsci.2007.07.009
  Rongioletti F et al. A novel missense mutation in fumarate hydratase in an Italian patient with a diffuse variant of cutaneous leiomyomatosis (Reed's syndrome). Dermatology 221:378-80 (2010) doi:10.1159/000321336
